mmu-miR-872-5p
Mus musculus, miRTarBase

Content: experimentally tested microRNA to target interactions; genes are those of the organism named

Weak evidence from HITS-CLIP, PMID 21258322 (3):
Als2cl, Epha4, Gpatch8

Weak evidence from HITS-CLIP, PMID 23142080 (1):
St6galnac3
